Schematic illustrations of the circadian rhythms in aging skeletal muscle tissue
Progress in understanding how clock genes regulate aging and associated metabolic processes. Yanhong Su, et al. Front Physiol. 2025;16(NA). PMC12500579, F4

Schematic illustrations of the circadian rhythms in aging skeletal muscle tissue. This figure illustrates the complex interactions between circadian clock components and muscle function during the aging process: Young muscles exhibit coordinated regulation of glucose metabolism (via GLUT4), mitochondrial dynamics (OPA1/DRP1 balance), and satellite cell function (MuSC) by BMAL1/CLOCK; Aged muscles exhibit disrupted circadian rhythm control, with reduced BMAL1 expression leading to impaired glucose uptake, mitochondrial dysfunction, and reduced regenerative capacity. The Msi2/HuR/Cry2 pathway illustrates how age-related changes in RNA-binding proteins affect microRNA biogenesis and circadian clock function. Additionally, CL synthesis rhythms are regulated by ROR nuclear receptors and are influenced by the ROR agonist Nobiletin and dietary interventions

Automatic matches of the figure's words to Homo sapiens gene names (unchecked): MICE, CRY2, BMAL1, CLOCK, PTPMT1
